One carbon pool by folate /// Pyrimidine metabolism in an organism that the file does not name
Subsystem of OptFlux repository model iCM925, a genome-scale metabolic model of an organism that the file does not name. It holds 1 reaction and 1 gene.

- dump + mlthf => dhf + dtmp in the cytoplasm. Thymidylate synthase (EC 2.1.1.45), encoded by Cbei_4952.